MNXR190954: DUTP:uridine 5'-phosphotransferase

Reaction: uridine + dUTP = UMP + H(+) + dUDP
Mass and charge balanced.
Compounds:
- uridine (MNXM1103104; chebi:16704), C9H12N2O6, charge 0, SMILES O=C1C=CN([C@@H]2O[C@H](CO)[C@@H](O)[C@H]2O)C(=O)N1
- dUTP (MNXM452; chebi:61555), C9H11N2O14P3, charge -4, SMILES O=C1C=CN([C@H]2C[C@H](O)[C@@H](COP(=O)([O-])OP(=O)([O-])OP(=O)([O-])[O-])O2)C(=O)N1
- UMP (MNXM1104823; chebi:57865), C9H11N2O9P, charge -2, SMILES O=C1C=CN([C@@H]2O[C@H](COP(=O)([O-])[O-])[C@@H](O)[C@H]2O)C(=O)N1
- H(+) (MNXM1; mnx:PROTON), H, charge 1, SMILES [H+]
- dUDP (MNXM572; chebi:60471), C9H11N2O11P2, charge -3, SMILES O=C1C=CN([C@H]2C[C@H](O)[C@@H](COP(=O)([O-])OP(=O)([O-])[O-])O2)C(=O)N1
EC numbers: 2.7.1.48 (uridine/cytidine kinase)

The same reaction in each source database:
- BiGG DUTUP (DUTP:uridine 5'-phosphotransferase): DUDP C9H11N2O11P2 + H+ + UMP C9H11N2O9P = DUTP C9H11N2O14P3 + Uridine
- BiGG DUUPP (DUTP uridine 5'-phosphotransferase): DUDP C9H11N2O11P2 + UMP C9H11N2O9P = DUTP C9H11N2O14P3 + Uridine
- ModelSEED rxn01679 (dUTP:uridine 5'-phosphotransferase; R02332): Uridine + dUTP = H+ + UMP + dUDP
- VMH URIK6: dUTP + Uridine => h + UMP + dUDP
- VMH r1156: Uridine + dUTP => h + dUDP + UMP
